Reaction: 4-hydroxybenzoate (MNXM164) + 2 H(+) (MNXM1) + formate (MNXM39) = 2',4'-dihydroxyacetophenone (MNXM734500) + O2 (MNXM735438)
Mass and charge balanced.
Compounds:
- 4-hydroxybenzoate (MNXM164; chebi:17879), C7H5O3, charge -1, SMILES O=C([O-])C1=CC=C(O)C=C1
- H(+) (MNXM1; mnx:PROTON), H, charge 1, SMILES [H+]
- formate (MNXM39; chebi:15740), CHO2, charge -1, SMILES [H]C(=O)[O-]
- 2',4'-dihydroxyacetophenone (MNXM734500; chebi:18414), C8H8O3, charge 0, SMILES CC(=O)C1=CC=C(O)C=C1O
- O2 (MNXM735438; chebi:15379), O2, charge 0, SMILES O=O

The same reaction in each source database:
- ModelSEED: O2 + Resacetophenone = Formate + 2 H+ + 4-Hydroxybenzoate

Names: 2,4'-dihydroxyacetophenone oxidoreductase (C-C-bond-cleaving); (4-hydroxybenzoyl)methanol oxygenase; 2,4'-dihydroxyacetophenone dioxygenase; R01305
EC numbers: 1.13.11.41 (2,4'-dihydroxyacetophenone dioxygenase)
Source identifiers: ModelSEED rxn00968
MetaNetX MNXR147214
